MNXR198141: sterol 24-C-methyltransferase

Reaction: 2 S-adenosyl-L-homocysteine (MNXM1102167) + 2 H(+) (MNXM1) + stigmasterol (MNXM739074) = 2 (S)-S-adenosyl-L-methionine (MNXM1363766) + desmosterol (MNXM730572)
Mass and charge balanced.
Compounds:
- S-adenosyl-L-homocysteine (MNXM1102167; chebi:57856), C14H20N6O5S, charge 0, SMILES NC1=NC=NC2=C1N=CN2[C@@H]1O[C@H](CSCC[C@H]([NH3+])C(=O)[O-])[C@@H](O)[C@H]1O
- H(+) (MNXM1; mnx:PROTON), H, charge 1, SMILES [H+]
- stigmasterol (MNXM739074; chebi:28824), C29H48O, charge 0, SMILES CC[C@H](/C=C/[C@@H](C)[C@H]1CC[C@H]2[C@@H]3CC=C4C[C@@H](O)CC[C@]4(C)[C@H]3CC[C@]12C)C(C)C
- (S)-S-adenosyl-L-methionine (MNXM1363766; chebi:142094), C15H23N6O5S, charge 1, SMILES C[S@@+](CC[C@H]([NH3+])C(=O)[O-])C[C@H]1O[C@@H](N2C=NC3=C2N=CN=C3N)[C@H](O)[C@@H]1O
- desmosterol (MNXM730572; chebi:17737), C27H44O, charge 0, SMILES CC(C)=CCC[C@@H](C)[C@H]1CC[C@H]2[C@@H]3CC=C4C[C@@H](O)CC[C@]4(C)[C@H]3CC[C@]12C
EC numbers: 2.1.1.41 (sterol 24-C-methyltransferase)

The same reaction in each source database:
- SABIO-RK 3486: 2 S-Adenosyl-L-methionine + Desmosterol = 2 S-Adenosyl-L-homocysteine + Phytosterol
